EC 4.4.1.13: cysteine-S-conjugate beta-lyase (BRENDA) (part 1 of 5)
Reaction: an L-cysteine-S-conjugate + H2O = a thiol + NH3 + pyruvate
Class: Lyases > Carbon-sulfur lyases > Carbon-sulfur lyases (only sub-subclass identified to date)
Synonyms: More, CBS, cysteine lyase, lyase, cysteine conjugate.beta., cysteine conjugate. beta.-lyase, cysteine conjugate beta-lyase, glutamine transaminase K/cysteine conjugate beta-lyase, lyase, cystathionine beta-, cystine lyase, beta-cystathionase, CBL, osteotoxin, ORF5, KAT, kynurenine aminotransferase, glutamine transaminase K, GTK, cystine C-S lyase, C-DES, AAR, cysteine S-conjugate beta-lyase, PatB protein, TTHA1620, MalY, cysteine-S-conjugate beta-lyase, cystathionine beta-lyase, L-cystine C-S lyase, beta-lyase, C-S lyase, Irc7p, cystathionine lyase, MetC, KAT III, cystathionine beta/gamma-lyase, Ctl2, Ctl1, Str3p, KYAT3, CCBL2, patB, LACBS_00576, kynurenine-oxoglutarate transaminase 3, Mp CBL, CBL/ALR, EcCBL, wMelCBL, TmCBL
MetaCyc pathways: D-serine degradation; L-cysteine degradation II; L-methionine biosynthesis I; L-methionine biosynthesis II; L-serine degradation; L-tryptophan degradation II (via pyruvate); S-(6-hydroxy-4-methylhexan-4-yl)-L-cysteinylglycine degradation; felinine and 3-methyl-3-sulfanylbutan-1-ol biosynthesis; glucosinolate biosynthesis from dihomomethionine; glucosinolate biosynthesis from hexahomomethionine; glucosinolate biosynthesis from homomethionine; glucosinolate biosynthesis from pentahomomethionine; glucosinolate biosynthesis from phenylalanine; glucosinolate biosynthesis from tetrahomomethionine; glucosinolate biosynthesis from trihomomethionine; glucosinolate biosynthesis from tryptophan; glucosinolate biosynthesis from tyrosine; glutathione-mediated detoxification I; glutathione-mediated detoxification II; glycine betaine degradation I; glycine betaine degradation III; homocysteine and cysteine interconversion; hydrogen sulfide biosynthesis II (mammalian); purine nucleobases degradation II (anaerobic); seleno-amino acid biosynthesis (plants); seleno-amino acid detoxification and volatilization III
BRENDA pathways: cysteine metabolism; methionine metabolism
KEGG pathways: Biosynthesis of secondary metabolites; Cysteine and methionine metabolism; Glucosinolate biosynthesis; Selenocompound metabolism; Tryptophan metabolism

Tateishi, M.; Shimizu, H. Cysteine conjugate beta-lyase (1981), Methods Enzymol., 77, 253-256.
Organisms: Cavia porcellus, Mesocricetus auratus, Mus musculus, Oryctolagus cuniculus, Rattus norvegicus
Substrates and products: (S)-2,4-dinitrophenyl-L-homocysteine -> ? [Rattus norvegicus]; 2,4-dinitrophenyl-L-cysteine + H2O -> 2,4-dinitrobenzenethiol + pyruvate + NH3 [Cavia porcellus, Mus musculus, Rattus norvegicus, Oryctolagus cuniculus, Mesocricetus auratus]; L-cysteine conjugates -> ? (of aromatic compounds) [Cavia porcellus, Mus musculus, Rattus norvegicus, Oryctolagus cuniculus, Mesocricetus auratus]; L-cysteine, S-methyl-L-cysteine [Cavia porcellus, Mus musculus, Rattus norvegicus, Oryctolagus cuniculus, Mesocricetus auratus]; cystathionine [Cavia porcellus, Mus musculus, Rattus norvegicus, Oryctolagus cuniculus, Mesocricetus auratus]; not: D-cysteine derivatives, DL-homocysteine derivatives [Cavia porcellus, Mus musculus, Rattus norvegicus, Oryctolagus cuniculus, Mesocricetus auratus]; p-nitrobenzyl-L-cysteine -> ? [Cavia porcellus, Mus musculus, Rattus norvegicus, Oryctolagus cuniculus, Mesocricetus auratus]; RSH-CH2-CH(NH3+)COO- -> RSH + NH3 + pyruvate (R may represent aromatic compounds such as 4-bromobenzene and 2,4-dinitorbenzene) [Cavia porcellus, Mus musculus, Rattus norvegicus, Oryctolagus cuniculus, Mesocricetus auratus]; thioethers -> ? (of L-cysteine, in which the amino acid's amino and carboxyl groups remain free) [Cavia porcellus, Mus musculus, Rattus norvegicus, Oryctolagus cuniculus, Mesocricetus auratus]
Cofactors: pyridoxal 5'-phosphate [Cavia porcellus, Mus musculus, Rattus norvegicus, Oryctolagus cuniculus, Mesocricetus auratus]
Inhibitors (-): hydroxylamine [Cavia porcellus, Mesocricetus auratus, Mus musculus, Oryctolagus cuniculus, Rattus norvegicus]; p-chloromercuribenzoate [Cavia porcellus, Mesocricetus auratus, Mus musculus, Oryctolagus cuniculus, Rattus norvegicus]
KM: 0.5 mM for 2,4-dinitrophenyl-L-cysteine [Cavia porcellus, Mus musculus, Rattus norvegicus, Oryctolagus cuniculus, Mesocricetus auratus]
Localisation: cytosol [Rattus norvegicus]
Source tissue: kidney [Cavia porcellus, Mus musculus, Rattus norvegicus, Oryctolagus cuniculus, Mesocricetus auratus]; liver [Cavia porcellus, Mus musculus, Rattus norvegicus, Oryctolagus cuniculus, Mesocricetus auratus]
pH optimum: 7.4-8.5 [Cavia porcellus, Mus musculus, Rattus norvegicus, Oryctolagus cuniculus, Mesocricetus auratus]
pH range: 7.4-8.5 [Rattus norvegicus]
Temperature optimum: 37 °C (assay at) [Cavia porcellus, Mus musculus, Rattus norvegicus, Oryctolagus cuniculus, Mesocricetus auratus]

Stevens, J.L.; Jacoby, W.B. Cysteine conjugate beta-lyase (1985), Methods Enzymol., 113, 510-515.
Organisms: Rattus norvegicus
Substrates and products: (S)-2,4-dinitrophenyl-L-cysteine -> 2,4-dinitrobenzenethiol + pyruvate + NH3; (S)-2,4-dinitrophenyl-L-homocysteine -> ?; (S)-2-benzothiazolyl-L-cysteine -> pyruvate + NH3 + 2-mercaptobenzothiazole; (S)-4-bromophenyl-L-cysteine -> p-bromobenzenethiol + NH3 + pyruvate; (S)-4-nitrobenzyl-L-cysteine -> ?; 3-hydroxykynurenine -> ?; alanine derivatives -> ?; benzothiazolyl-L-cysteine -> ?; beta-chloroalanine -> ?; cysteine thioethers -> ?; kynurenine -> ?; cystathionine; the 4-nitrophenylethyl, benzyl, methyl, 2-chloroethyl, butyl thioethers of cysteine; RSH-CH2-CH(NH3+)COO- -> RSH + NH3 + pyruvate (R may represent aromatic compounds such as 4-bromobenzene and 2,4-dinitorbenzene); S-(1,2-dichloroethenyl)-L-cysteine + H2O -> pyruvate + NH3 + dichlorovinyl mercaptane
Cofactors: pyridoxal 5'-phosphate (no direct evidence for participation)
KM: 0.01 mM for S-(2-benzothiazolyl)-L-cysteine; 0.08 mM for S-2,4-dinitrophenyl-L-cysteine; 0.1 mM for S-1,2-dichlorovinyl-L-cysteine; 2.6 mM for beta-chloroalanine
Specific activity: 0.0318 µmol/min/mg
Source tissue: liver
pH optimum: 8.8
pH range: 7.5-9.5 (50% of optimal activity at 7.5 and 9.5)

Tomisawa, H.; Ichihara, S.; Fukazawa, H.; Ichimoto, N.; Tateishi, M.; Yamamoto, I. Purification and characterization of human hepatic cysteine-conjugate beta-lyase (1986), Biochem. J., 235, 569-575.
Organisms: Homo sapiens
Natural substrates and products: detoxification
Substrates and products: S-(p-bromophenyl)-L-cysteine -> p-bromobenzenethiol + NH3 + pyruvate
Cofactors: pyridoxal 5'-phosphate
Metals and ions: no effect: Ca2+, Zn2+, Mg2+, Fe2+
Inhibitors (-): hydroxylamine; KCN; not: thiol blocking agents, EDTA
KM: 0.7 mM for S-(p-bromophenyl)-L-cysteine
Source tissue: liver
Molecular weight: 88000 Da (gel filtration)
pH optimum: 8.5
Temperature optimum: 37 °C (assay at)
pH stability: 3.2 (70% loss of activity after 20 h); 4.3 (20% loss of activity after 20 h); 5.3-8.9 (95% of activity retained after 20 h)
Thermal stability: 60 °C (complete loss of activity after 2 min)
Storage: -20°C, 3 months, no loss of activity

Stevens, J.L.; Robbins, J.D.; Byrd, R.A. A purified cysteine conjugate beta-lyase from rat kidney cytosol. Requirement for an alpha-keto acid or an amino acid oxidase for activity and identity with soluble glutamine transaminase K (1986), J. Biol. Chem., 261, 15529-15537.
Organisms: Rattus norvegicus
Substrates and products: RSH-CH2-CH(NH3+)COO- -> RSH + NH3 + pyruvate (R may represent aromatic compounds such as 4-bromobenzene and 2,4-dinitorbenzene); S-(1,2-dichloroethenyl)-L-cysteine + H2O -> pyruvate + NH3 + dichlorovinyl mercaptane
Source tissue: kidney
Subunits: dimer (2 * 55000, SDS-PAGE)
Molecular weight: 55000 Da (2 * 55000, SDS-PAGE); 100000 Da (gel filtration)
Names used: glutamine transaminase K: beta-lyase activity with S-(1,2-dichlorovinyl)-L-cysteine regulated by concurrent transamination; rat kidney enzyme: identical with rat kidney cytosolic glutamine transaminase K

Lash, L.H.; Elfarra, A.A.; Anders, M.W. Renal cysteine conjugate beta-lyase. Bioactivation of nephrotoxic cysteine S-conjugates in mitochondrial outer membrane (1986), J. Biol. Chem., 261, 5930-5935.
Organisms: Rattus norvegicus
Protein: mitochondrial and cytosolic enzyme, distinct
Substrates and products: (S)-2-benzothiazolyl-L-cysteine -> pyruvate + NH3 + 2-mercaptobenzothiazole; benzothiazolyl-L-cysteine -> ?; RSH-CH2-CH(NH3+)COO- -> RSH + NH3 + pyruvate (R may represent aromatic compounds such as 4-bromobenzene and 2,4-dinitorbenzene); S-(1,2-dichloroethenyl)-L-cysteine + H2O -> pyruvate + NH3 + dichlorovinyl mercaptane; S-(1,2-dichlorovinyl)-L-cysteine + H2O -> NH3 + pyruvate + 1,2-dichloroethylenethiol; S-(2-chloro-1,1,2-trifluoroethyl)-L-cysteine -> ?
Inhibitors (-): aminooxyacetic acid (mitochondrial enzyme more sensitive than cytosolic)
KM: 0.66 mM for S-(2-benzothiazolyl)-L-cysteine (mitochondria); 1.02 mM for S-(2-chloro-1,1,2-trifluoroethyl)-L-cysteine (mitochondria); 1.36 mM for S-(1,2-dichlorovinyl)-L-cysteine (cytoplasm); 1.39 mM for S-(1,2-dichlorovinyl)-L-cysteine (mitochondria); 1.66 mM for S-(2-benzothiazolyl)-L-cysteine (cytoplasm); 1.78 mM for S-(2-chloro-1,1,2-trifluoroethyl)-L-cysteine (cytoplasm)
Localisation: mitochondrion (outer membrane)
Source tissue: kidney

Stevens, J.L. Isolation and characterization of a rat liver enzyme with both cysteine conjugate beta-lyase and kynureninase activity (1985), J. Biol. Chem., 260, 7945-7950.
Organisms: Rattus norvegicus
Substrates and products: 3-hydroxykynurenine -> ?; kynurenine -> ?; xenobiotics -> thiol + pyruvate + NH3
Cofactors: pyridoxal 5'-phosphate
Inhibitors (-): 3-hydroxykynurenine (cysteine conjugate beta-lyase activity); hydroxylamine; KCN; kynurenine (cysteine conjugate beta-lyase activity)
KM: 0.013 mM for 3-hydroxy-kynurenine; 0.4 mM for kynurenine
Specific activity: 0.0817 µmol/min/mg
Source tissue: liver
Subunits: dimer (2 * 55000, SDS-PAGE)
Molecular weight: 55000 Da (2 * 55000, SDS-PAGE)
Thermal stability: 70 °C (50% loss of activity after 10 min)
Stability: pyridoxal 5'-phosphate stabilizes
Names used: rat liver enzyme: same enzyme as kynureninase

Stevens, J.L. Cysteine conjugate beta-lyase activities in rat kidney cortex: subcellular localization and relationship to the hepatic enzyme (1985), Biochem. Biophys. Res. Commun., 129, 499-504.
Organisms: Rattus norvegicus
Substrates and products: (S)-2-benzothiazolyl-L-cysteine -> pyruvate + NH3 + 2-mercaptobenzothiazole; S-(1,2-dichloroethenyl)-L-cysteine + H2O -> pyruvate + NH3 + dichlorovinyl mercaptane
Localisation: mitochondrion
Source tissue: kidney

Dohn, D.R.; Anders, M.W. Assay of cysteine conjugate beta-lyase activity with S-(2-benzothiazolyl)cysteine as the substrate (1982), Anal. Biochem., 120, 379-386.
Organisms: Rattus norvegicus
Substrates and products: (S)-2-benzothiazolyl-L-cysteine -> pyruvate + NH3 + 2-mercaptobenzothiazole
Cofactors: pyridoxal 5'-phosphate
Source tissue: kidney; liver
pH optimum: 8.6-8.8
pH range: 8-10
Thermal stability: 100 °C (no activity after 10 min)

Tateishi, M.; Suzuki, S.; Shimizu, H. Cysteine conjugate beta-lyase in rat liver. A novel enzyme catalyzing formation of thiol-containing metabolites of drugs (1978), J. Biol. Chem., 253, 8854-8859.
Organisms: Rattus norvegicus
Substrates and products: (S)-2,4-dinitrophenyl-L-cysteine -> 2,4-dinitrobenzenethiol + pyruvate + NH3; 2,4-dinitrophenyl-L-cysteine + H2O -> 2,4-dinitrobenzenethiol + pyruvate + NH3
Cofactors: no cofactor requirement; pyridoxal 5'-phosphate (no effect)
Metals and ions: MgCl2
Inhibitors (-): hydroxylamine; KCN (no efffect)
KM: 0.5 mM for 2,4-dinitrophenyl-L-cysteine
Specific activity: 0.0314 µmol/min/mg
Source tissue: kidney; liver
pH optimum: 7.6
pH range: 5.5-8
Storage: -20°C, 10 days, no loss of activity

Stevens, J.; Hayden, P.; Taylor, G. The role of glutathione conjugate metabolism and cysteine conjugate beta-lyase in the mechanism of S-cysteine conjugate toxicity in LLC-PK1 cells (1986), J. Biol. Chem., 261, 3325-3332.
Organisms: Sus scrofa
Source tissue: LLC-PK1 cell

Stevens, J.L.; Ayoubi, N.; Robbins, J.D. The role of mitochondrial matrix enzymes in the metabolism and toxicity of cysteine conjugates (1988), J. Biol. Chem., 263, 3395-3401.
Organisms: Rattus norvegicus
Protein: multiple enzymes
Localisation: mitochondrion
Names used: rat kidney enzyme: identical with rat kidney cytosolic glutamine transaminase K

Tomisawa, H.; Suzuki, S.; Ichihara, S.; Fukazawa, H.; Tateishi, M. Purification and characterization of C-S lyase from Fusobacterium varium. A C-S cleavage enzyme of cysteine conjugates and some S-containing amino acids (1984), J. Biol. Chem., 259, 2588-2593.
Organisms: Fusobacterium varium
Natural substrates and products: intestinal microflora: formation of methylthio-containing metabolites
Substrates and products: (S)-4-bromophenyl-L-cysteine -> p-bromobenzenethiol + NH3 + pyruvate; S-alkyl cysteines -> ?; S-Aralkyl cysteines -> ?
Inhibitors (-): hydroxylamine; KCN
Molecular weight: 70000 Da (gel filtration, SDS-PAGE)
pH optimum: 7.5-8
pH range: 5.5-9.5
Temperature optimum: 37 °C (assay at)
Stability: pyridoxal 5'-phosphate stabilizes
Storage: -20°C, 7 months, no loss of activity

Jakoby, W.B.; Stevens, J. Cysteine conjugate beta-lyase and the thiomethyl shunt (1984), Biochem. Soc. Trans., 12, 33-35.
Organisms: Rattus norvegicus

Kim, H.S.; Cha, S.H.; Abraham, D.G.; Cooper, A.J.L.; Endou, H. Intranephron distribution of cysteine S-conjugate beta-lyase activity and its implication for hexachloro-1,3-butadiene-induced nephrotoxicity in rats (1997), Arch. Toxicol., 71, 131-141.
Organisms: Rattus norvegicus
Substrates and products: RSH-CH2-CH(NH3+)COO- => RSH + NH3 + pyruvate (R may represent aromatic compounds such as 4-bromobenzene and 2,4-dinitorbenzene)
Cofactors: pyridoxal 5'-phosphate (dependent)
Localisation: mitochondrion
Source tissue: kidney; nephron (S1, S2 and S3 region)
Molecular weight: 100000 Da (GP-FPLC); 330000 Da (high molecular weight lyase, in rat kidney mitochondria and cytosol)

Yamauchi, A.; Stijntjes, G.J.; Commandeur, J.N.M.; Vermeulen, N.P.E Purification of glutamine transaminase K/cysteine conjugate beta-lyase from rat renal cytosol based on hydrophobic interaction HPLC and gel permeation FPLC (1993), Protein Expr. Purif., 4, 552-562.
Organisms: Rattus norvegicus
Substrates and products: S-(1,2-dichloroethenyl)-L-cysteine + H2O -> pyruvate + NH3 + dichlorovinyl mercaptane
KM: 0.33 mM for S-1,2-dichlorovinyl-L-cysteine
Specific activity: 0.47 µmol/min/mg (in absence of 2-oxo-4-methylthiobutyric acid); 6.4 µmol/min/mg (in presence of 2-oxo-4-methylthiobutyric acid)
Localisation: cytosol
Source tissue: kidney
Subunits: dimer (2 * 47400, SDS-PAGE)
Molecular weight: 47400 Da (2 * 47400, SDS-PAGE); 100000 Da (GP-FPLC)
Temperature optimum: 37 °C (assay at)
Names used: rat kidney enzyme: identical with rat kidney cytosolic glutamine transaminase K

Banki, K.; Anders, M.W. Inhibition of rat kidney mitochondrial DNA, RNA and protein synthesis by halogenated cysteine S-conjugates (1989), Carcinogenesis, 10, 767-772.
Organisms: Rattus norvegicus
Cofactors: pyridoxal 5'-phosphate
Inhibitors (-): aminooxyacetic acid
Localisation: mitochondrion
Source tissue: kidney

Abraham, D.G.; Patel, P.P.; Cooper, A.J.L. Isolation from rat kidney of a cytosolic high molecular weight cysteine-S-conjugate beta-lyase with activity toward leukotriene E4 (1995), J. Biol. Chem., 270, 180-188.
Organisms: Rattus norvegicus
Substrates and products: 5'-S-cysteinyldopamine -> ?; leukotriene E4 -> ?; S-(1,1,2,2-tetrafluoroethyl)-L-cysteine -> ?; S-(1,2-dichloroethenyl)-L-cysteine + H2O -> pyruvate + NH3 + dichlorovinyl mercaptane
Cofactors: pyridoxal 5'-phosphate
Activators (+): alpha-ketoglutarate (activates); several other alpha-keto acids also stimulate
Inhibitors (-): aminooxyacetic acid
Source tissue: kidney
Subunits: oligomer (x * 50000, x * 70000, SDS-PAGE)
Molecular weight: 50000 Da (x * 50000, x * 70000, SDS-PAGE); 70000 Da (x * 50000, x * 70000, SDS-PAGE); 330000 Da (nondenaturing PAGE); 330000 Da (high molecular weight lyase, in rat kidney mitochondria and cytosol)

Stevens, J.L.; Hatzinger, P.B.; Hayden, P.J. Quantitation of multiple pathways for the metabolism of nephrotoxic cysteine conjugates using selective inhibitors of L-alpha-hydroxy acid oxidase (L-amino acid oxidase) and cysteine conjugate beta-lyase (1989), Drug Metab. Dispos., 17, 297-303.
Organisms: Rattus norvegicus
Cofactors: pyridoxal 5'-phosphate
Inhibitors (-): aminooxyacetic acid
Source tissue: kidney

Lash, L.H.; Nelson, R.M.; van Dyke, R.A.; Anders, M.W. Purification and characterization of human kidney cytosolic cysteine conjugate beta-lyase activity (1990), Drug Metab. Dispos., 18, 50-54.
Organisms: Homo sapiens
Natural substrates and products: detoxification
Substrates and products: benzothiazolyl-L-cysteine -> ?
Cofactors: pyridoxal 5'-phosphate
Activators (+): alpha-keto-gamma-methiobutyrate (stimulates)
KM: 0.29 mM for S-(2-benzothiazolyl)-L-cysteine
Localisation: microsome

Alberati-Giani, D.; Malherbe, P.; K๖hler, C.; Lang, G.; Kiefer, V.; Lahm, H.W.; Cesura, A.M. Cloning and characterization of a soluble kynurenine aminotransferase from rat brain: identity with kidney cysteine conjugate beta-lyase (1995), J. Neurochem., 64, 1448-1455.
Organisms: Rattus norvegicus

MacFarlane, M.; Foster, J.R.; Gibson, G.G.; King, L.J.; Lock, E.A. Cysteine conjugate beta-lyase of rat kidney cytosol: characterization, immunocytochemical localization, and correlation with hexachlorobutadiene nephrotoxicity (1989), Toxicol. Appl. Pharmacol., 98, 185-197.
Organisms: Rattus norvegicus
Cofactors: pyridoxal 5'-phosphate
Source tissue: kidney

Kataoka, K.; Kinouchi, T.; Akimoto, S.; Ohnishi, Y. Bioactivation of cysteine conjugates of 1-nitropyrene oxides by cysteine conjugate beta-lyase purified from Peptostreptococcus magnus (1995), Appl. Environ. Microbiol., 61, 3781-3787.
Organisms: Finegoldia magna
Substrates and products: (S)-4-bromophenyl-L-cysteine -> p-bromobenzenethiol + NH3 + pyruvate; 4,5-epoxy-4,5-dihydro-1-nitropyrene -> ?; 9,10-epoxy-9,10-dihydro-1-nitropyrene -> ?
Inhibitors (-): aminooxyacetic acid; hydroxylamine
Molecular weight: 150000 Da (FPLC gel filtration)
pH optimum: 7.5-8
Thermal stability: 55 °C (98% activity lost after 5 min)

Kitamura, N.; Shimomura, N.; Iseki, J.; Honma, M.; Chiba, S.; Tahara, S.; Mizutani, J. Cysteine-S-conjugate beta-lyase activity and pyridoxal phosphate binding site of onion alliin lyase (1997), Biosci. Biotechnol. Biochem., 61, 1327-1330.
Organisms: Mucor javanicus

Nishizuka, Y. S-Alkyl-L-cysteine Lyase (Pseudomonas) (1971), Methods Enzymol., 17B, 470-474.
Organisms: Pseudomonas cruciviae
Substrates and products: S-methyl-L-cysteine => methyl mercaptane + pyruvate + NH3; S-methyl-L-cysteine sulfoxide -> methyl methanethiolsulfinate + pyruvate + NH3
Cofactors: pyridoxal 5'-phosphate
Inhibitors (-): S-methyl-L-cysteine (substrate inhibition, when concentration exceeds 10 mM)
KM: 0.008 mM for pyridoxal phosphate; 2.3 mM for S-methyl-L-cysteine; 2.3 mM for S-methyl-L-cysteine sulfoxide
pH optimum: 8.8
Temperature optimum: 23 °C
Storage: -20°C, almost all activity lost after two weeks

Mazelis, M.; Creveling, R.K. Purification and properties of S-alkyl-L-cysteine lyase from seedlings of Acacia farnesiana Willd. (1975), Biochem. J., 147, 485-491.
Organisms: Vachellia farnesiana
Reaction and mechanism: an L-cysteine-S-conjugate + H2O = a thiol + NH3 + pyruvate (activation energy for reaction with L-djenkolate is 53.1 kJ/mol)
Natural substrates and products: L-djenkolate -> ?
Substrates and products: benzyl-L-cysteine -> ?; L-cysteine-S-sulphate -> ?; L-cystine -> ?; L-djenkolate -> pyruvate + NH3 + S-(mercaptomethyl)cysteine; L-djenkolate sulphoxide -> ?; S-carbamoyl-L-cysteine -> ?; S-methyl-L-cysteine -> methyl mercaptane + pyruvate + NH3; S-propyl-L-cysteine -> ?
Cofactors: pyridoxal 5'-phosphate (one mol per mol of enzyme)
KM: 0.3 mM for L-djenkolate; 5.3 mM for S-methyl-L-cysteine
Specific activity: 40 µmol/min/mg
Source tissue: hypocotyl (hypocotyl of 5 day old seedlings)
Subunits: dimer (1* 96000 + 1* 48000, SDS-PAGE)
Molecular weight: 144000 Da (ultracentrifugal analysis)
pH optimum: 7.8
Stability: no loss of activity after repeated thawing and freezing
Storage: -15°C, 5 months

Mazelis, M. The cleavage of the ether linkage of O-methyl serine by the alkyl cysteine lyase of Acacia farnesiana (1975), FEBS Lett., 54, 193-195.
Organisms: Vachellia farnesiana
Natural substrates and products: L-djenkolate -> ?
Substrates and products: L-djenkolate => pyruvate + NH3 + S-(mercaptomethyl)cysteine; O-methyl-DL-serine -> ?; S-methyl-L-cysteine -> methyl mercaptane + pyruvate + NH3
KM: 0.3 mM for L-djenkolate; 5.3 mM for S-methyl-L-cysteine; 6.5 mM for O-methyl-DL-serine
Source tissue: seedling

Sweet, W.J.; Mazelis, M. Homogeneous alkylcysteine lyase of Acacia farnesiana: Fresh seedlings vs. acetone powders (1987), Phytochemistry, 26, 945-948.
Organisms: Vachellia farnesiana
Natural substrates and products: L-djenkolate -> ?
Cofactors: pyridoxal 5'-phosphate
Source tissue: hypocotyl (hypocotyl of 5 day old seedlings)
Subunits: polymer (x * 42000, SDS-PAGE)
Molecular weight: 42000 Da (x * 42000, SDS-PAGE)

Nomura, J.; Nishizuta, Y.; Hayaishi, O. S-Alkylcysteinease: Enzymatic cleavage of S-methyl-L-cysteine and its sulfoxide (1963), J. Biol. Chem., 238, 1441-1446.
Organisms: Pseudomonas cruciviae
Protein: S-methyl-L-cysteine-adapted
Substrates and products: S-methyl-L-cysteine => methyl mercaptane + pyruvate + NH3; S-methyl-L-cysteine sulfoxide -> methyl methanethiolsulfinate + pyruvate + NH3
Cofactors: pyridoxal 5'-phosphate
KM: 2.3 mM for S-methyl-L-cysteine; 2.3 mM for S-methyl-L-cysteine sulfoxide
pH optimum: 8.8
pH range: 7-9.5
Temperature optimum: 23 °C

Kamitani, H.; Esaki, N.; Tanaka, H.; Soda, K. Degradation of L-djenkolate catalyzed by S-alkylcysteine alpha,beta-lyase from Pseudomonas putida (1991), J. Biochem., 109, 645-649.
Organisms: Pseudomonas putida
Protein: S-methyl-L-cysteine-adapted
pH optimum: 9.5 (assay at)
Temperature optimum: 30 °C (assay at)

Kamitani, H.; Esaki, N.; Tanaka, H.; Soda, K. Decomposition of L-selenodjenkolate catalyzed by S-alkylcysteine alpha, beta-lyase (1991), Agric. Biol. Chem., 55, 1659-1660.
Organisms: Pseudomonas putida
Protein: S-methyl-L-cysteine-adapted
Substrates and products: L-Selenodjenkolate => Se-(hydroselenomethyl)selenocysteine + pyruvate + NH3; Se-(hydroselenomethyl)selenocysteine => bis(hydroseleno)methane + pyruvate + NH3
pH optimum: 9.5 (assay at)
Temperature optimum: 30 °C (assay at)

Kamitani, H.; Esaki, N.; Tanaka, H.; Soda, K. Thermostable S-alkylcysteine alpha, beta-lyase from a thermophile: purification and properties (1990), Agric. Biol. Chem., 54, 2069-2076.
Organisms: Bacillus sp. (in: Bacteria), Bacillus sp. (in: Bacteria) 41A
Protein: 41A [Bacillus sp. (in: Bacteria), Bacillus sp. (in: Bacteria) 41A]
Substrates and products: L-cysteine + H2O -> pyruvate + NH3 + hydrogen sulfide [Bacillus sp. (in: Bacteria), Bacillus sp. (in: Bacteria) 41A]; L-djenkolate -> pyruvate + NH3 + S-(mercaptomethyl)cysteine [Bacillus sp. (in: Bacteria), Bacillus sp. (in: Bacteria) 41A]; L-Selenodjenkolate -> Se-(hydroselenomethyl)selenocysteine + pyruvate + NH3 [Bacillus sp. (in: Bacteria), Bacillus sp. (in: Bacteria) 41A]; S-benzyl-L-cysteine + H2O -> ? [Bacillus sp. (in: Bacteria), Bacillus sp. (in: Bacteria) 41A]; S-methyl-L-cysteine -> methyl mercaptane + pyruvate + NH3 [Bacillus sp. (in: Bacteria), Bacillus sp. (in: Bacteria) 41A]; Se-(methyl)-L-selenocysteine -> HSe(CH3) + pyruvate + NH3 [Bacillus sp. (in: Bacteria)]
Inhibitors (-): HgCl2 (57% inhibition at 1 mM) [Bacillus sp. (in: Bacteria)]; hydoxylamine (complete inhibition at 1 mM) [Bacillus sp. (in: Bacteria)]; p-chloromercuribenzoate (82% inhibition at 1 mM) [Bacillus sp. (in: Bacteria)]; phenylhydrazine (complete inhibition at 1 mM) [Bacillus sp. (in: Bacteria)]
KM: 0.73 mM for S-Benzyl-L-cysteine [Bacillus sp. (in: Bacteria)]; 2 mM for L-selenodjenkolate [Bacillus sp. (in: Bacteria)]; 3.6 mM for L-djenkolate [Bacillus sp. (in: Bacteria)]; 4.6 mM for Se-(methyl)-L-selenocysteine [Bacillus sp. (in: Bacteria)]; 4.8 mM for L-cysteine [Bacillus sp. (in: Bacteria)]; 5.1 mM for S-methyl-L-cysteine [Bacillus sp. (in: Bacteria)]
Subunits: dimer (2 * 39000, SDS-PAGE) [Bacillus sp. (in: Bacteria)]
Molecular weight: 39000 Da (2 * 39000, SDS-PAGE) [Bacillus sp. (in: Bacteria)]; 76000 Da (gel filtration) [Bacillus sp. (in: Bacteria)]
pH optimum: 10 [Bacillus sp. (in: Bacteria)]
Temperature optimum: 70 °C [Bacillus sp. (in: Bacteria)]
Storage: -20°C, 10 mM potassium phospate buffer, pH 7.2, with 50% glycerol, 0.01 mM pyridoxal 5'-phosphate and 0.01% 2-mercaptoethanol, 1 month without loss of activity [Bacillus sp. (in: Bacteria)]

Uren, J.R. Cystathionine beta-lyase from Escherichia coli (1987), Methods Enzymol., 143, 483-486.
Organisms: Escherichia coli
Natural substrates and products: cystathionine + H2O -> ? (enzyme is involved in methionine biosynthesis)
Substrates and products: L-cystathionine + H2O -> L-homocysteine + NH3 + pyruvate; L-cysteine + H2O -> ?; L-cystine + H2O -> L-thiocysteine + pyruvate + NH3; L-djenkolate + H2O -> pyruvate; L-homolanthionine + H2O -> ?; L-meso-lanthionine + H2O -> ?
KM: 0.04 mM for L-cystathionine; 0.25 mM for L-cystine; 0.36 mM for L-djenkolate; 0.83 mM for L-meso-lanthionine; 4.5 mM for L-homolanthionine
Specific activity: 215 µmol/min/mg

Giovanelli, J. Cystathionine beta-lyase from spinach (1987), Methods Enzymol., 143, 443-449.
Organisms: Spinacia oleracea
Substrates and products: L-cystathionine + H2O -> L-homocysteine + NH3 + pyruvate (no gamma-cleavage); L-djenkolate + H2O -> pyruvate; mixed disulfide of L-cysteine and L-homocysteine + H2O -> ?
Inhibitors (-): 5,5'-dithiobis(2-nitrobenzoic acid); Beta-cyanoalanine (competitive; strong); NEM; rhizobitoxine (active-site directed, irreversible)
KM: 0.13 mM for L-cystathionine; 0.25 mM for L-djenkolate
Specific activity: 0.111 µmol/min/mg
Source tissue: leaf
pH optimum: 8.8
Storage: -80°C or at 4°C, 5 days, 70% loss of activity, partially purified enzyme

Guggenheim, S. beta-Cystathionase (Salmonella) (1971), Methods Enzymol., 17B, 439-442.
Organisms: Salmonella enterica subsp. enterica serovar Typhimurium, Salmonella enterica subsp. enterica serovar Typhimurium me-A15
Protein: me-A15 [Salmonella enterica subsp. enterica serovar Typhimurium, Salmonella enterica subsp. enterica serovar Typhimurium me-A15]
Substrates and products: L-cystathionine + H2O -> L-homocysteine + NH3 + pyruvate [Salmonella enterica subsp. enterica serovar Typhimurium, Salmonella enterica subsp. enterica serovar Typhimurium me-A15]; L-cysteine + H2O -> ? (7.5% of the activity with cystathionine) [Salmonella enterica subsp. enterica serovar Typhimurium, Salmonella enterica subsp. enterica serovar Typhimurium me-A15]; L-cystine + H2O -> L-thiocysteine + pyruvate + NH3 (87% of the activity with cystathionine) [Salmonella enterica subsp. enterica serovar Typhimurium, Salmonella enterica subsp. enterica serovar Typhimurium me-A15]
Inhibitors (-): Cys (substrate inhibition above 2 mM) [Salmonella enterica subsp. enterica serovar Typhimurium]
KM: 0.22 mM for L-cystathionine [Salmonella enterica subsp. enterica serovar Typhimurium]; 0.29 mM for L-cysteine (in presence of 10 mM dithiothreitol) [Salmonella enterica subsp. enterica serovar Typhimurium]; 0.8 mM for L-cystine [Salmonella enterica subsp. enterica serovar Typhimurium]
Specific activity: 7.9 µmol/min/mg [Salmonella enterica subsp. enterica serovar Typhimurium]
Stability: rapid loss of activity during dialysis [Salmonella enterica subsp. enterica serovar Typhimurium]
Storage: -15°C or 4°C, weeks to months, slow loss of activity [Salmonella enterica subsp. enterica serovar Typhimurium]

Alting, A.C.; Engels, W.J.M.; van Schalkwijk, S.; Exterkate, F.A. Purification and characterization of cystathionine beta-lyase from Lactococcus lactis subsp. cremonis B78 and its possible role in flavor development in cheese (1995), Appl. Environ. Microbiol., 61, 4037-4042.
Organisms: Lactococcus lactis
Protein: subsp. cremonis B78
Natural substrates and products: cystathionine + H2O -> ? (enzyme is involved in methionine biosynthesis)
Substrates and products: homoserine + H2O -> ? (96% of the activity with L-cystathionine); L-cystathionine + H2O -> L-homocysteine + NH3 + pyruvate (alpha,beta-elimination); L-cystathionine + H2O -> cysteine + ? (alpha,gamma-elimination); L-cysteine + H2O -> ? (12% of the activity with L-cystathionine); L-cystine + H2O -> L-thiocysteine + pyruvate + NH3 (64% of the activity with L-cystathionine); L-djenkolate + H2O -> pyruvate (58% of the activity with L-cystathionine); L-homocysteine + H2O -> ? (4% of the activity with L-cystathionine); lanthionine + H2O -> L-cysteine + NH3 + pyruvate (169% of the activity with L-cystathionine)
Cofactors: pyridoxal 5'-phosphate (dependent on)
Inhibitors (-): 3-methyl-2-benzothiazolinone hydrazoone; Beta-cyanoalanine (competitive; strong); carboxymethoxylamine (irreversible); DL-cycloserine (irreversible); DL-Penicillamine; DL-propargylglycine (irreversible); hydroxylamine; phenylhydrazine; Semicarbazide
Specific activity: 2.1 µmol/min/mg
Subunits: tetramer (4 * 35000-40000, SDS-PAGE)
Molecular weight: 130000 Da (non-denaturing PAGE); 165000 Da (gel filtration)
pH optimum: 7.5-8.5 (rapid decrease of activity above pH 8.5)
Thermal stability: 4 °C (20 h, stable); 20 °C (20 h, stable); 60 °C (10 min, stable up to); 70 °C (10 min, complete inactivation above)
Stability: repeated freezing, -20°C, and thawing has no effect
Storage: -20°C, stable for months
Application: nutrition (possible essential role of the enzyme in flavor development in cheese is suggested)

Dwivedi, C.M.; Ragin, R.C.; Uren, J.R. Cloning, purification, and characterization of beta-cystathionase from Escherichia coli (1982), Biochemistry, 21, 3064-3069.
Organisms: Escherichia coli
Substrates and products: L-cystathionine + H2O -> L-homocysteine + NH3 + pyruvate; L-cysteine + H2O -> ?; L-cystine + H2O -> L-thiocysteine + pyruvate + NH3; L-djenkolate + H2O -> pyruvate; L-homolanthionine + H2O -> ?; L-meso-lanthionine + H2O -> ?
Cofactors: pyridoxal 5'-phosphate (5.7 mol of pyridoxal 5'-phosphate is bound per mol of enzyme); pyridoxal 5'-phosphate (Km: 0.005 mM)
Inhibitors (-): 3,3,3,-trifluoroalanine (irreversible); Beta-cyanoalanine; Cys (competitive with L-cystathionine)
KM: 0.04 mM for L-cystathionine; 0.25 mM for L-cystine; 0.36 mM for L-djenkolate; 0.83 mM for L-meso-lanthionine; 4.5 mM for L-homolanthionine
Specific activity: 215 µmol/min/mg
Subunits: hexamer
Molecular weight: 280000 Da (gel filtration)
pH optimum: 8-9
pH range: 7.2-9 (pH 7.2: 36% of maximal activity, pH 8.0-9.0: optimum)
Stability: not stable to lyophilization
Storage: -20°C or 4°C, 50% glycerol, 4 months, stable

Burnell, J.N.; Whatley, F.R. Sulphur metabolism in Paracoccus denitrificans. Purification, properties and regulation of serine transacetylase, O-acetylserine sulphydrylase and beta-cystathionase (1977), Biochim. Biophys. Acta, 481, 246-265.
Organisms: Paracoccus denitrificans, Paracoccus denitrificans 8944
Substrates and products: L-cystathionine + H2O -> L-homocysteine + NH3 + pyruvate [Paracoccus denitrificans, Paracoccus denitrificans 8944]; L-cystine + H2O -> L-thiocysteine + pyruvate + NH3 (28% of the activity with L-cystathionine) [Paracoccus denitrificans, Paracoccus denitrificans 8944]; L-djenkolate + H2O -> pyruvate (79% of the activity with L-cystathionine) [Paracoccus denitrificans, Paracoccus denitrificans 8944]; L-homocysteine + H2O -> ? (5% of the activity with L-cystathionine) [Paracoccus denitrificans, Paracoccus denitrificans 8944]; lanthionine + H2O -> L-cysteine + NH3 + pyruvate (DL-lanthionine, 136% of the activity with L-cystathionine) [Paracoccus denitrificans, Paracoccus denitrificans 8944]
Cofactors: pyridoxal 5'-phosphate (required as cofactor) [Paracoccus denitrificans]
Inhibitors (-): Cys (strong) [Paracoccus denitrificans]; glutathione (strong) [Paracoccus denitrificans]; homocysteine (strong) [Paracoccus denitrificans]; hydroxylamine [Paracoccus denitrificans]; iodoacetamide [Paracoccus denitrificans]; KCN [Paracoccus denitrificans]; NaF (10 mM, weak) [Paracoccus denitrificans]; NEM [Paracoccus denitrificans]; O-acetylserine (strong) [Paracoccus denitrificans]; PCMB [Paracoccus denitrificans]; phenylhydrazine [Paracoccus denitrificans]
KM: 4.2 mM for cystathionine [Paracoccus denitrificans]
pH optimum: 9-9.5 [Paracoccus denitrificans]